EC 2.1.1.232: naringenin 7-O-methyltransferase

Class: Transferases (EC 2.-.-.-) > Transferring one-carbon groups (EC 2.1.-.-) > Methyltransferases (EC 2.1.1.-)
Reaction catalysed:
- (2S)-naringenin + S-adenosyl-L-methionine = (2S)-sakuranetin + S-adenosyl-L-homocysteine + H(+)
Rhea reactions: (2S)-naringenin + S-adenosyl-L-methionine = (2S)-sakuranetin + S-adenosyl-L-homocysteine + H(+) (RHEA:31539)
Comments:
- The enzyme is involved in the biosynthesis of the sakuranetin, an inducible defense mechanism of Oryza sativa against pathogen attack.
Pathways recorded on its proteins:
- Flavonoid metabolism (4)

Swiss-Prot proteins (5 in 3 organisms):
- Mentha piperita (Peppermint) (Mentha aquatica x Mentha spicata): OMT1A (Q6VMW2), OMT1B (Q6VMW1)
- Ocimum basilicum (Sweet basil): FOMT1 (K0I977), FOMT2 (K0II72)
- Oryza sativa subsp. japonica (Rice): Os12g0240900 (Q0IP69)
